SCRIB: pathway-derived functional interactions
Reactome functional interaction network. Organism: Homo sapiens.

- SCRIB is functionally linked, without direction, to [same complex, shared input] FZD3, VANGL2.